MIR335 (Homo sapiens): relations recorded in Comparative Toxicogenomics Database
Pathway Commons computed the links between genes from records about chemicals. Many just mean that two genes share a chemical or a treatment in the cited papers.

MIR335 controls expression of BAX [PMID 36052886]; CCND1 [PMID 36052886]; HIPK1 [PMID 36052886]; IL6 [PMID 36052886]; SOX4; TNF [PMID 36052886].
MIR335 has its expression controlled by AHR [PMID 22034498]; CYP2A13 [PMID 26084420]; ZNF644 [PMID 36052886].
MIR335 is affected by 17beta-estradiol [PMID 30328349]; 2,3,7,8-tetrachlorodibenzodioxine [PMID 22034498, 30096437]; Arsenic Trioxide [PMID 22072212]; Licochalcone B [PMID 33647349]; aflatoxin B1 [PMID 26084420]; arsenite(3-) [PMID 22728250]; bisphenol A [PMID 20417706]; decabromodiphenyl ether [PMID 26206603]; hydrogen peroxide [PMID 26339600]; lipopolysaccharide [PMID 36052886]; paracetamol [PMID 28545106]; progesterone [PMID 22950660, 30328349]; sodium arsenite [PMID 28972549]; zirconium atom [PMID 27611787].
MIR335 is in a complex with SOX4.